Roles of miRNAs involved in the developmental growth and apoptosis of Drosophila
The Biological Roles of microRNAs in Drosophila Development. Daegyu Jang, et al. Insects. 2024 Jul;15(7). PMC11277110, F2

The roles of miRNAs involved in the developmental growth and apoptosis of Drosophila. (A) miR-276a, miR-8, and miR-14 mediate the regulation of the insulin/insulin-like growth factor signaling pathway. (B) Bantam, miR-14, miR-6, and miR-11 control the apoptosis signaling pathway

Text mining of the figure suggests these Homo sapiens genes: PDK1, TSC2, TSC1, RHEB, SKI, MIR1-1
